A KEGG ortholog group

Pathways
- Nonribosomal peptide structures (map01054)

Functional classification
- KEGG Orthology (KO) > Brite Hierarchies > Protein families: metabolism > Polyketide biosynthesis proteins
- Polyketide biosynthesis proteins > Nonribosomal peptide synthetase (NRPS) > Linear NRPS > Iturin family lipopeptide synthetase

Name of this ortholog: iturin family lipopeptide synthetase A
KEGG ortholog K15661
Symbol: ituA, mycA, bmyA

References
- Tsuge K et al. Cloning, sequencing, and characterization of the iturin A operon. J Bacteriol 183:6265-73 (2001) doi:10.1128/JB.183.21.6265-6273.2001
- Duitman EH et al. The mycosubtilin synthetase of Bacillus subtilis ATCC6633: a multifunctional hybrid between a peptide synthetase, an amino transferase, and a fatty acid synthase. Proc Natl Acad Sci U S A 96:13294-9 (1999) doi:10.1073/pnas.96.23.13294
- Tapi A et al. New approach for the detection of non-ribosomal peptide synthetase genes in Bacillus strains by polymerase chain reaction. Appl Microbiol Biotechnol 85:1521-31 (2010) doi:10.1007/s00253-009-2176-4
